Schematic representation of the purinergic pathway
Purinergic signaling and human immunodeficiency virus/acquired immune deficiency syndrome: From viral entry to therapy. Daniela F Passos, et al. World J Virol. 2015 Aug 12;4(3):285-294. PMC4534819, F1

Schematic representation of the purinergic pathway. ATP is broken down to ADP and AMP by NTPDase or directly to AMP by pyrophosphatase/phosphodiesterase (NPP). AMP is converted to adenosine by 5′-ectonucleotidase (CD73). Adenosine deaminase (ADA) transforms adenosine into inosine which is converted in hypoxanthine by purine nucleoside phosphorylase (PNP). Xantine oxidase catalyzes the oxidation of hypoxanthine to xanthine and xanthine to uric acid.
